Lasalocid
Homo sapiens, Comparative Toxicogenomics Database, MeSH D007832

Lasalocid results in increased expression of protein:
- ACTB, ANXA1, ANXA2, DSP, HNRNPA1, HNRNPA2B1, HSPB1, IVL, JUP, KRT5, KRT6A, PKP1, PPL, S100A10, S100A11, S100A16, SERPINB2, SPRR1A, SPRR1B, SPRR2D (PMID 37788135)

Lasalocid results in decreased expression of protein:
- MAPT (PMID 16930453)

Effects on cell and tissue processes:
- Lasalocid results in increased cornified envelope assembly, in Foreskin, Keratinocytes, Cells, Cultured (PMID 37788135)
- Lasalocid results in decreased plasma membrane organization, in Foreskin, Keratinocytes, Cells, Cultured, Cell Membrane (PMID 37788135)
